Reaction: aspartic acid [side 1] + ATP [side 2] = aspartic acid [side 2] + ADP [side 2]
Not balanced or not checked. Transport between compartments.
Compounds:
- aspartic acid (MNXM1364495; chebi:22660), C4H7NO4, charge 0, SMILES NC(CC(=O)O)C(=O)O
- ATP (MNXM3; chebi:30616), C10H12N5O13P3, charge -4, SMILES NC1=NC=NC2=C1N=CN2[C@@H]1O[C@H](COP(=O)([O-])OP(=O)([O-])OP(=O)([O-])[O-])[C@@H](O)[C@H]1O
- ADP (MNXM40333; chebi:456216), C10H12N5O10P2, charge -3, SMILES NC1=NC=NC2=C1N=CN2[C@@H]1O[C@H](COP(=O)([O-])OP(=O)([O-])[O-])[C@@H](O)[C@H]1O

The same reaction in each source database:
- ModelSEED: ATP [inside] + Aspartate [outside] = ADP [inside] + Aspartate [inside]

Names: JM_Cre_632

Source identifiers: ModelSEED rxn34113
MetaNetX MNXR180565
